L-rhamnose degradation in Citrobacter koseri (strain ATCC BAA-895 / CDC 4225-83 / SGSC4696)

Class: Carbohydrate degradation

Sub-pathway: glycerone phosphate from L-rhamnose
Step 1 of 3: L-rhamnose isomerase, gene rhaA (CKO_03102), UniProt A8AL30, EC 5.3.1.14
  L-rhamnopyranose = L-rhamnulose [RHEA:23160]
  Cofactors: Mn(2+)
  Location: Cytoplasm
  Evidence for the pathway: by sequence model
Step 3 of 3: Rhamnulose-1-phosphate aldolase, gene rhaD (CKO_03103), UniProt A8AL31, EC 4.1.2.19
  L-rhamnulose 1-phosphate = (S)-lactaldehyde + dihydroxyacetone phosphate [RHEA:19689]
  Cofactors: Zn(2+)
  Location: Cytoplasm
  Function: Catalyzes the reversible cleavage of L-rhamnulose-1-phosphate to dihydroxyacetone phosphate (DHAP) and L-lactaldehyde.
  Evidence for the pathway: by sequence model
